Caption: Schematic representation depicting the proximal metabolic interactions between adipocytes and breast cancer cells. Fatty acids are the unit molecules of fat, present in excess in the blood plasma of obese individuals. As free FAs can be toxic at higher concentrations, they are stored in the cytosolic lipid droplets of white adipocytes in the form of triglycerides following the triglyceride synthesis pathway. Due to excess energy demands and metabolic requirements, breast cancer cells can mobilize these stored fats from surrounding adipocytes and use them to compensate for their energy needs. Breast cancer cells use the fat in the form of fatty acids that are derived from the triglycerides stored in white adipocytes. Free fatty acids released from white adipocytes are then taken up by breast cancer cells through the transmembrane channel protein CD36A present on its cell surface. Apart from that, breast cancer cells are also able to generate fatty acids from blood-derived glucose following de novo lipogenesis pathways. Breast cancer cells then use the unit molecule of fatty acids to fulfill their ever-expanding metabolic needs, to synthesize new macromolecules and membrane lipids.
Paper: The Complex Biology of the Obesity-Induced, Metastasis-Promoting Tumor Microenvironment in Breast Cancer. Noshin Mubtasim, et al. Int J Mol Sci. 2022 Mar;23(5):2480. PMC8910079, F2
Pathway figure: Complex Biology of the Obesity-Induced, Metastasis-Promoting Tumor Microenvironment in Breast Cancer
